# Notch2
Organism: Mus musculus
Protein name: Neurogenic locus notch homolog protein 2

Ligands in cell-cell communication lists:
- Dll1 (Delta-like protein 1): listed by Baccin 2020, Cain 2020, CellChatDB v2, CellTalkDB, ConnectomeDB2025, Ding 2016, LIANA mouse consensus, NicheNet v1, OmniPath ligrecextra, Yuzwa 2016; NOTCH signalling; cell-cell contact; stimulation; membrane ligand; curators' verdict: correct; PMID 22353464, 30289388, 10958687, 32820046, 9244302, 21685328, 23111325
- Jag1 (Protein jagged-1): listed by Baccin 2020, Cain 2020, CellChatDB v2, CellTalkDB, ConnectomeDB2025, Ding 2016, LIANA mouse consensus, NicheNet v1, OmniPath ligrecextra, Yuzwa 2016; NOTCH signalling; cell-cell contact; stimulation; membrane ligand; curators' verdict: correct; PMID 22353464, 10551863, 10958687, 32820046, 21071413, 16921404, 18660822, 22363130, 22330899, 18988627, 23331499
- Jag2 (Protein jagged-2): listed by Baccin 2020, Cain 2020, CellChatDB v2, CellTalkDB, ConnectomeDB2025, Ding 2016, LIANA mouse consensus, NicheNet v1, OmniPath ligrecextra, Yuzwa 2016; NOTCH signalling; cell-cell contact; stimulation; GrowthFactor; membrane ligand; curators' verdict: not expressed; PMID 22353464, 10958687, 32820046, 21071413, 16713569, 16921404, 18988627, 23331499
- Dll4 (Delta-like protein 4): listed by Baccin 2020, Cain 2020, CellChatDB v2, CellTalkDB, ConnectomeDB2025, Ding 2016, LIANA mouse consensus, NicheNet v1, OmniPath ligrecextra; NOTCH signalling; cell-cell contact; stimulation; membrane ligand; curators' verdict: correct; PMID 22353464, 30289388, 32820046, 30181175, 15137944, 22842086, 19494260
- Dll3 (Delta-like protein 3): listed by Cain 2020, CellChatDB v2, CellTalkDB, Ding 2016, LIANA mouse consensus, NicheNet v1, OmniPath ligrecextra; NOTCH signalling; cell-cell contact; stimulation; PMID 22353464, 11823422, 16921404, 23331499, 29910816
- Dlk1 (Protein delta homolog 1): listed by Cain 2020, CellChatDB v2, CellTalkDB, Ding 2016, LIANA mouse consensus, NicheNet v1; NOTCH signalling; cell-cell contact; PMID 22353464
- Cntn1 (Contactin-1): listed by CellChatDB v2, ConnectomeDB2025, LIANA mouse consensus, NicheNet v1, OmniPath ligrecextra; CNTN signalling; cell-cell contact; inferred from the human pair; predicted; PMID 14567914, 33957164
- Psen1 (Presenilin-1): listed by Cain 2020, CellTalkDB, LIANA mouse consensus, NicheNet v1, OmniPath ligrecextra; predicted; stimulation; PMID 30059908, 11518718
- Mfng (Beta-1,3-N-acetylglucosaminyltransferase manic fringe): listed by Cain 2020, ConnectomeDB2025, LIANA mouse consensus, OmniPath ligrecextra; inhibition; PMID 11346656
- App (Amyloid-beta precursor protein): listed by CellTalkDB, ConnectomeDB2025, LIANA mouse consensus; inferred from the human pair; PMID 16515557, 16118793
- Mdk (Midkine): listed by ConnectomeDB2025, LIANA mouse consensus, NicheNet v1; inferred from the human pair; predicted; PMID 18469519
- Egfl7 (Epidermal growth factor-like protein 7): listed by CellTalkDB, ConnectomeDB2025; inferred from the human pair; PMID 19503073
- Il24 (Interleukin-24): listed by LIANA mouse consensus, NicheNet v1; predicted
- Adam10 (Disintegrin and metalloproteinase domain-containing protein 10): listed by LIANA mouse consensus
- Adam17 (Disintegrin and metalloproteinase domain-containing protein 17): listed by CellTalkDB; PMID 25918160
- Copa (Coatomer subunit alpha): listed by NicheNet v1; predicted
- Gzmb (Granzyme B(G,H)): listed by NicheNet v1; predicted
- Mfap5 (Microfibrillar-associated protein 5): listed by ConnectomeDB2025; inferred from the human pair; PMID 32293074
- Nid1 (Nidogen-1): listed by NicheNet v1; predicted
- Ntn1 (Netrin-1): listed by NicheNet v1; predicted
- Ntn3 (Netrin-3): listed by NicheNet v1; predicted
- Psen2 (Presenilin-2): listed by CellTalkDB; PMID 30059908
- Q925U3: listed by OmniPath ligrecextra; PMID 22353464